Pathway figure: Mechanistic pathway for the acid-catalyzed hydrolysis of 1–9 and atenolol ProD 1-ProD 2
Paper: Design, Synthesis, and In Vitro Kinetics Study of Atenolol Prodrugs for the Use in Aqueous Formulations. Rafik Karaman, et al. ScientificWorldJournal. 2014;2014:248651. PMC3913492, F4

Caption: Mechanistic pathway for the acid-catalyzed hydrolysis of 1–9 and atenolol ProD 1-ProD 2. TS and INT are tetrahedral intermediate and transition state, respectively.
